Candidate Homo sapiens genes, from OCR of the figure and alias matching: AIMP2, BAX, CRK, MAPK14, MAPK1, GRAP2, AHSA1, POLDIP2, MAPK11, MAPK12, MAPK13, MAPK3, MAPK8, MAPK9, MAPK10, TP53, TP63, TP73, TNF, NFKB1, RELA, RELB, REL, NFKB2, SYT1, GORASP1, WNK1, FAS, TNFRSF1A, CPSF4

Caption: Schema displaying the mechanism of NAR against UVB-induced cell alterations. Exposure to UVB radiation induces massive apoptosis that contributes to skin photoaging and skin carcinogenesis. Apoptosis is an extremely regulated process that relates to a set of cellular events orchestrated mainly by the activation of caspases and leading to cell death. Signaling for UVB-induced apoptosis occurs through DNA damages and high levels of free radicals (ROS and NO), which initiate many cellular responses: (a) differential expression of p53 including halting of the cell cycle, repairing of DNA, and inducing cell death (apoptosis pattern); (b) p38 MAPK and NF-κB pathway activation; (c) cell death membrane receptor activation (CD95/Fas) and proinflammatory cytokine secretion (TNF-α); and (d) damage to structural cell components (actin cytoskeleton, nucleus, and plasma membrane). NAR is a natural bioactive compound which is capable of both absorbing UV and scavenging free radicals, thereby showing an effective antioxidant capacity. It modulates intracellular signaling via direct interaction with free radicals, playing an antiapoptotic effect. It protects cells from the morphological and biochemical features of UVB-induced apoptosis, and therefore maintains skin homeostasis. We hypothesis that NAR is distributed in different cellular compartments as other antioxidant flavonoids, contributing to enhance its photoprotective effect.
Paper: Prevention by the Natural Artocarpin of Morphological and Biochemical Alterations on UVB-Induced HaCaT Cells. Kunlathida Luangpraditkun, et al. Oxid Med Cell Longev. 2021;2021:5067957. PMC8279853, F6
Pathway figure: Prevention by the Natural Artocarpin of Morphological and Biochemical Alterations on UVB-Induced HaCaT Cells
